(15R)-hydroxy-(5Z,8Z,11Z,13E,17Z)-eicosapentaenoate (cpd41719) in ModelSEED biochemistry

formula C20H29O3, charge -1; SMILES CC/C=C\C[C@@H](O)/C=C/C=C\C/C=C\C/C=C\CCCC(=O)[O-]; InChIKey WLKCSMCLEKGITB-MXTKCVSJSA-M

Synonyms: (15R)-hydroxy-(5Z,8Z,11Z,13E,17Z)-icosapentaenoate; (5Z,8Z,11Z,13E,15R,17Z)-15-hydroxyicosa-5,8,11,13,17-pentaenoate; (5Z,8Z,11Z,13E,15R,17Z)-15-hydroxyicosapentaenoate; 15(R)-HEPE

MetaCyc CPD-24601; ChEBI 90819

Formed in:
- O2 + 2 H+ + Eicosapentaenoic acid + Donor-H2 <=> H2O + Sulfur-Acceptors + (15R)-hydroxy-(5Z,8Z,11Z,13E,17Z)-eicosapentaenoate (rxn52700)
Consumed in:
- O2 + (15R)-hydroxy-(5Z,8Z,11Z,13E,17Z)-eicosapentaenoate => (5,6,15R)-trihydroxy-(7E,9E,11Z,13E,17Z)-eicosapentaenoate (rxn53032)